Organism: Bacillus subtilis 168
Source: DBTBS 4.1
Positions: relative to the transcription start

Activated targets (1):
Operon dctSRP
  - dctP, C4-dicarboxylate transport protein: SigA promoter, Asai K, et al. (2000): DB OV RG

Regulon: DctR regulon
similar to two-component response regulator [YdbF]
Regulator gene: two-component response regulator
Consensus sequence: AGACCAAAA (direct repeat)
